# CcmR regulon

Organism: Cyanothece sp. PCC 8801
Source: RegPrecise 3
Regulator type: Transcription factor
Regulation mode: repressor
Size: 16 genes in 7 operons
Method: comparative genomics reconstruction; positions are relative to the first gene's start codon

Regulated operons:
Operon glpX
  Site: ATAGACTTTTGACTAA at -74 (score 5)
  glpX (PCC8801_3646): Fructose-1,6-bisphosphatase II
Operon sbtA-sbtB
  Site: ATAGATAAATGTCTAT at -174 (score 5.4)
  sbtA (PCC8801_1249): High-affinity, low-flux sodium dependent bicarbonate transporter
  sbtB (PCC8801_1248): Predicted membrane protein
Operon ndhF3-ecaB2-ndhD3-cupA
  Sites: ATAGACTAAAGTCTAT at -71 (score 5.6); ATTGTTATATGTCTAT at -8 (score 5)
  ndhF3 (PCC8801_4247): NADH dehydrogenase subunit F
  ecaB2 (PCC8801_4248): Periplasmic carbonic anhydrase
  ndhD3 (PCC8801_4249): NADH dehydrogenase subunit D
  cupA (PCC8801_4250): CO2 uptake protein
Operon ccmR
  Sites: ATAGAATTTAATCAAA at -144 (score 4.4); ATTGTATTTAATCTAT at -112 (score 4.8)
  ccmR (PCC8801_3406): Carbon assimilation transcriptional regulator, LysR family
Operon cmpA-cmpB-cmpC-cmpD
  Site: ATACATATTAAGCTAT at -268 (score 4.5)
  cmpA (PCC8801_3521): Bicarbontate ABC transporter, substrate-binding protein
  cmpB (PCC8801_3520): Bicarbontate ABC transporter, permease protein
  cmpC (PCC8801_3519): Bicarbontate ABC transporter, ATP-binding protein 1
  cmpD (PCC8801_3518): Bicarbontate ABC transporter, ATP-binding protein 2
Operon mnhC-mnhD-mnhE
  Sites: ATAGGCTTTAAGCTAT at -56 (score 4.8); ATAGTTTTTTGTATAT at -24 (score 4.7)
  mnhC (PCC8801_2762): Na/H antiporter, subunit C
  mnhD (PCC8801_2761): Na/H antiporter, subunit D
  mnhE (PCC8801_2760): Predicted Na/H antiporter, subunit E
Operon cce_1687
  Sites: ATAGCTTTTAATCTAT at -46 (score 5.2); ATAGAATAAATACAAT at -14 (score 4.2)
  cce_1687 (PCC8801_1398): Predicted membrane protein (COG3431)

Biological process: Carbon dioxide fixation
Regulator family: LysR
Regulator locus tag: PCC8801_3406
Regulog: CcmR - Cyanobacteria
